Salb-GEM: Cell wall biosynthesis
Organism: Streptomyces albus J1074
7 reactions and 7 genes.
The model file names no subsystems; reactions are grouped by the subsystem or pathway that their identifiers have in BiGG, VMH, KEGG or MetaCyc, so a group may be only a fragment of its pathway.

1. murein D,D-carboxypeptidase (murein5px4p), EC 3.4.16.4
   H2O + two disacharide linked murein units, pentapeptide crosslinked tetrapeptide (A2pm->D-ala) (middle of chain) → D-Alanine + two disacharide linked murein units, tetrapeptide corsslinked tetrapeptide (A2pm->D-ala) (middle of chain)  (cytoplasm)
   Genes: XNR_2205 or XNR_3070 or XNR_3426 or XNR_3920 or XNR_4306 or XNR_4337 or XNR_4789
   Note: Included by getModelFromHomology

2. murein D,D-endopeptidase (murein4px4p)
   H2O + two disacharide linked murein units, tetrapeptide corsslinked tetrapeptide (A2pm->D-ala) (middle of chain) → two linked disacharide tetrapeptide murein units (uncrosslinked, middle of chain)  (cytoplasm)
   Genes: XNR_2205
   Note: Included by getModelFromHomology

3. murein D,D-endopeptidase (murein3px4p)
   H2O + two disacharide linked murein units, tripeptide crosslinked tetrapeptide (A2pm->D-ala) (middle of chain) → two linked disacharide tetrapeptide and tripeptide murein units (uncrosslinked, middle of chain)  (cytoplasm)
   Genes: XNR_2205
   Note: Included by getModelFromHomology

4. murein D,D-endopeptidase (murein5px4p)
   H2O + two disacharide linked murein units, pentapeptide crosslinked tetrapeptide (A2pm->D-ala) (middle of chain) → two linked disacharide pentapeptide and tetrapeptide murein units (uncrosslinked, middle of chain)  (cytoplasm)
   Genes: XNR_2205
   Note: Included by getModelFromHomology

5. murein D,D-carboxypeptidase (murein5p4p), EC 3.4.16.4
   H2O + two linked disacharide pentapeptide and tetrapeptide murein units (uncrosslinked, middle of chain) → D-Alanine + two linked disacharide tetrapeptide murein units (uncrosslinked, middle of chain)  (cytoplasm)
   Genes: XNR_2205 or XNR_3070 or XNR_3426 or XNR_3920 or XNR_4306 or XNR_4337 or XNR_4789
   Note: Included by getModelFromHomology

6. murein D,D-endopeptidase (murein4px4px4p)
   H2O + three disacharide linked murein units (tetrapeptide crosslinked tetrapeptide (A2pm->D-ala) & tetrapeptide corsslinked tetrapeptide (A2pm->D-ala)) (middle of chain) → three disacharide linked murein units (tetrapeptide crosslinked tetrapeptide (A2pm->D-ala), one uncrosslinked tetrapaptide) (middle of chain)  (cytoplasm)
   Genes: XNR_2205
   Note: Included by getModelFromHomology

7. Tag O reaction for initiation of teichoic acid
   2 H2O + UDP-N-acetyl-D-glucosamine → N-Acetyl-D-glucosamine + 2 H+ + Phosphate + UMP  (cytoplasm)
   Note: Included from gap-filling with RAVEN